Schematic overview of DNA demethylation during glioma progression
DNA demethylation is associated with malignant progression of lower-grade gliomas. Masashi Nomura, et al. Sci Rep. 2019;9:1903. PMC6374451, F7

Schematic overview of DNA demethylation during glioma progression. (a) Somatic mutations, CNAs, genomic fusion, and demethylation in the promoter and enhancer of RB, PI3K-AKT or MAPK pathway genes upregulate cell cycle and cell growth-related genes, which accelerate cell division and lead to passive demethylation preferentially in late-replicating regions. Upregulated genes by the demethylation such as IGF2BP3 further accelerates cell division. (b) When DNA replicates, the methylation pattern is maintained by DNA methyltransferase (DNMT1) by copying it to daughter strands. However, in vigorously dividing cells, passive demethylation may occur at late-replicating regions due delayed maintenance of methylation.

Automatic matches of the figure's words to Homo sapiens gene names (unchecked): CCNE1, CDK4, CDKN2A, PIK3R1, PIK3CA, IGF2BP3, PI3
